Pathway: 3-deoxy-D-manno-octulosonate biosynthesis
Organism: Salmonella paratyphi B (strain ATCC BAA-1250 / SPB7)

Class: Carbohydrate biosynthesis

Sub-pathway: 3-deoxy-D-manno-octulosonate from D-ribulose 5-phosphate
Step 2 of 3: 2-dehydro-3-deoxyphosphooctonate aldolase, gene kdsA (SPAB_01457), UniProt A9MW08, EC 2.5.1.55
  D-arabinose 5-phosphate + phosphoenolpyruvate + H2O = 3-deoxy-alpha-D-manno-2-octulosonate-8-phosphate + phosphate [RHEA:14053]
  Location: Cytoplasm
  Evidence for the pathway: by sequence model
